# PGAM5 (PGAM family member 5, mitochondrial serine/threonine protein phosphatase)

Organism: Homo sapiens
Source: DEPOD

Protein substrates and sites (2):
- LPIN1 (lipin 1): (in vitro and in vivo); PMID 30642635
- MAP3K5 (mitogen-activated protein kinase kinase kinase 5): (in vitro and in vivo); PMID 19590015
